Possible Mus musculus genes, matched automatically to the figure's text: Arf6, da, Coc

Caption: DA neurons and the involvement of EVs and Sig1R-ARF6 signaling pathway. As shown previously (), cocaine stimulates the synthesis of 2-AG via promotion of the activation of α1-noradrenergic receptors following inhibition of the norepinephrine transporter (NET). 2-AG synthesis is also facilitated by activation of type-1 metabotropic glutamate receptors (mGluR1) activated by endogenous glutamate released during electrical stimulation of VTA tissue (). These Gq11-coupled GPCRs activate phospholipase-Cβ (PLCβ) to form diacylglycerol (DAG) from membrane phospholipids. DAG is then converted to 2-AG via the enzyme diacylglycerol lipase-α (DGLα) and then packaged into EVs. Cocaine also activates the Sig-1R, causing dissociation of a Sig-1R-ARF6-GDP complex at the endoplasmic reticulum (ER) in mouse VTA DA neurons. This free ARF6 is activated by a SecinH3-sensitive GEF, and then translocated to the plasma membrane where it interacts with myosin light-chain kinase (MLCK). MLCK then interacts with cytoskeletal elements to evoke fusion of the 2-AG containing-EVs with the plasma membrane and permit 2-AG release into extracellular space. This 2-AG then activates CB1Rs located on GABA axon terminals to inhibit GABA release onto postsynaptic GABAB receptors leading to 2-AG-mediated disinhibition of DA neurons.
Paper: Cocaine-induced endocannabinoid signaling mediated by sigma-1 receptors and extracellular vesicle secretion. Yoki Nakamura, et al. eLife. 2019;8:e47209. PMC6850780, F8
Pathway figure: Proposed mechanisms underlying the cocaine-regulated synthesis and release of 2-AG in VTA
